A biochemical reaction

## Equation
2-Aminomuconate semialdehyde + NAD+ + H2O <=> 2-Aminomuconate + H+ + NADH

## Compounds
  H2O (C00001, H2O)
  NAD+ (C00003, C21H28N7O14P2)
  NADH (C00004, C21H29N7O14P2)
  H+ (C00080, H)
  2-Aminomuconate (C02220, C6H7NO4)
  2-Aminomuconate semialdehyde (C03824, C6H7NO3)

## Substrate-product pairs
  NAD+ / NADH (RC00001)
  2-Aminomuconate / 2-Aminomuconate semialdehyde (RC00218)

## Pathways
  Tryptophan metabolism (map00380)
  Metabolic pathways (map01100)

## Modules
  Tryptophan metabolism, tryptophan => kynurenine => 2-aminomuconate (M00038)

This reaction is 2-aminomuconate semialdehyde:NAD+ 6-oxidoreductase.
KEGG reaction R03889

## Enzymes
  aminomuconate-semialdehyde dehydrogenase (EC 1.2.1.32)

## Orthologs
  aminomuconate-semialdehyde/2-hydroxymuconate-6-semialdehyde dehydrogenase (dmpC, xylG, K10217)
  aminomuconate-semialdehyde dehydrogenase (ALDH8A1, K23234): human ALDH8A1

## Cross-references
  RHEA: 14472
